Disease: Cranioectodermal dysplasia
KEGG disease H00529
Category: Congenital malformation

Cranioectodermal dysplasia (CED) is a rare disorder characterized by defects of ectoderm-derived structures with typical craniofacial appearances, skeletal deformities and tubulointerstitial nephritis. The craniofacial features include dolichocephaly, sagittal craniosynostosis, and hypodontia.

## Genes
(CED1) IFT122 (intraflagellar transport 122)
(CED2) WDR35 (WD repeat domain 35)
(CED3) IFT43 (intraflagellar transport 43)
(CED4) WDR19 (WD repeat domain 19)
(CED5) IFT140 (intraflagellar transport 140)

## Classification
Human diseases in ICD-11 classification > 20 Developmental anomalies > Multiple developmental anomalies or syndromes > LD27  Syndromes with skin or mucosal anomalies as a major feature

## Cross-references
ICD-11: LD27.0Y
MeSH: C562966
OMIM: 218330 613610 614099 614378 621180

## References
Brugmann SA et al. Craniofacial ciliopathies: A new classification for craniofacial disorders. Am J Med Genet A 152A:2995-3006 (2010) doi:10.1002/ajmg.a.33727
Konstantinidou AE et al. Cranioectodermal dysplasia: a probable ciliopathy. Am J Med Genet A 149A:2206-11 (2009) doi:10.1002/ajmg.a.33013
Walczak-Sztulpa J et al. Cranioectodermal Dysplasia, Sensenbrenner syndrome, is a ciliopathy caused by mutations in the IFT122 gene. Am J Hum Genet 86:949-56 (2010) PMID:20493458 [CED1]
Gilissen C et al. Exome sequencing identifies WDR35 variants involved in Sensenbrenner syndrome. Am J Hum Genet 87:418-23 (2010) PMID:20817137 [CED2]
Arts HH et al. C14ORF179 encoding IFT43 is mutated in Sensenbrenner syndrome. J Med Genet 48:390-5 (2011) PMID:21378380 [CED3]
Bredrup C et al. Ciliopathies with Skeletal Anomalies and Renal Insufficiency due to Mutations in the IFT-A Gene WDR19. Am J Hum Genet 89:634-43 (2011) PMID:22019273 [CED4]
Walczak-Sztulpa J et al. Compound heterozygous IFT140 variants in two Polish families with Sensenbrenner syndrome and early onset end-stage renal disease. Orphanet J Rare Dis 15:36 (2020) PMID:32007091 [CED5]
